Relations of Homo sapiens ATIC in HumanCyc, through Pathway Commons
Pathway Commons derived these pairs by rule from the database's reactions. Any PMIDs belong to those reactions, and may not test the pair.

ATIC catalyses a step that follows the step catalysed by MTHFD1 [PMID 1881876, 2786332, 9378707, 11948179, 14966129]; MTHFD1L [PMID 9378707, 16171773].
ATIC catalyses a step that precedes the step catalysed by DMGDH [PMID 6180732, 9378707]; FTCD [PMID 7901203, 8567683, 9378707, 10773664, 11096114, 11948179 and 3 more]; GMPR [PMID 11948179]; GMPR2 [PMID 11948179]; MTHFD1 [PMID 1881876, 2786332, 9378707, 11948179, 14966129]; MTHFD1L [PMID 9378707, 16171773]; NT5C2 [PMID 1383219, 2159925, 2549385, 2848805, 8567683, 9378707 and 9 more]; SHMT1 [PMID 8505317, 8611185, 9038835, 9378707, 11948179, 14966129]; SHMT2 [PMID 8999870, 9378707].